Defects in ribosomal biogenesis activate p53 and other stress-response mechanisms
Ribosomopathies: how a common root can cause a tree of pathologies. Nadia Danilova, et al. Dis Model Mech. 2015 Sep 1;8(9):1013-1026. PMC4582105, F3

Defects in ribosomal biogenesis activate p53 and other stress-response mechanisms. A schematic showing pre-rRNA transcription, and assembly of accessory factors and RPs on the nascent pre-rRNA. (A) Recent studies have suggested that problems with pre-rRNA processing can affect DNA transcription, leading to the activation of ATR-ATM-Chk1/2 signaling (which is responsible for the replication-stress and DNA-damage checkpoints) and p53 upregulation. In addition, deoxynucleoside triphosphate (dNTP) imbalance caused by RP deficiency might interfere with transcription and replication and contribute to ATR-ATM activation. (B) Problems with pre-RNA processing compromise ribosome biogenesis and lead to nucleolar disruption. The nucleolus is involved in maintaining low p53 levels by exporting it for degradation. Various stressors disrupt nucleolar organization, compromising p53 export and leading to p53 accumulation in the nucleus. Nucleolar disruption might also lead to the release of factors that activate p53 or cause cell cycle arrest by p53-independent mechanisms. (C) An alternative pathway of p53 activation is through free RPs that, in complex with 5S RNA, bind the p53 negative regulator MDM2, releasing p53 from its control. (D) Upregulation of MYC and RAS pro-survival factors in DBA patients and in animal models suggests that they might activate p14ARF, which, in complex with 5S RNA, also negatively regulates MDM2. Hypothetically, additional not-yet-identified nucleolar factors might also negatively interact with MDM2 and contribute to p53 upregulation. (E) p53 might also be activated by secondary changes in RP-deficient cells, such as increased levels of ROS or decreased levels of ATP, which activates AMPK, which, in turn, activates p53. p53 then translocates to the nucleus. (F) p53 activation leads to cell cycle arrest and to the induction of downstream pathways ranging from cellular repair to apoptotic mechanisms. (G) A p53-independent response might also originate from the cytoplasm owing to a decreased number and altered activity of ribosomes, which also can lead to cell cycle arrest. For example, decreased levels of cyclins or PIM1 caused by RP deficiency might inhibit cell cycle progression. Abbreviations: AMPK, AMP-activated protein kinase; ATM, ataxia telangiectasia mutated; ATR, ataxia telangiectasia and Rad3 related; Chk1/2, checkpoint kinase 1/2; MDM2, MDM2 oncogene, E3 ubiquitin protein ligase; MYC, avian myelocytomatosis viral oncogene homolog; p14ARF, alternate reading frame protein product of the CDKN2A, cyclin-dependent kinase inhibitor 2A; PIM, pim-1 oncogene; PolI, RNA polymerase I; RAS, rat sarcoma viral oncogene homolog; ROS, reactive oxygen species; 5S, rRNA. See Fig. 2 for a key.

Possible Homo sapiens genes, matched automatically to the figure's text: MYC, POLL, POLI, MDM2
Possible Mus musculus genes, matched automatically to the figure's text: ras, Myc, Poll, Pol1, Poli, Mdm2
